Congenital adrenal hyperplasia
Organism: Homo sapiens
Source: DisGeNet, disease

Members (9):
AVPR1A, AVPR2, CYP17A1, CYP21A2, HSD3B2, HTR4, PDE8B, POR, PRKAR1A